Pathway figure: Aerobic glycolysis stimulation by activated canonical WNT/Beta-catenin pathway
Paper: Demyelination in Multiple Sclerosis: Reprogramming Energy Metabolism and Potential PPARγ Agonist Treatment Approaches. Alexandre Vallée, et al. Int J Mol Sci. 2018 Apr;19(4):1212. PMC5979570, F2

Caption: Aerobic glycolysis stimulation by activated canonical WNT/β-catenin pathway. Activation of the receptor tyrosine kinase (RTK) is required to take up enough glucose to cell survival. PI3K/Akt pathway is stimulated to maintain a sufficient ATP production through the metabolism of glucose. Glucose is transformed into pyruvate into the mitochondria for the oxidative phosphorylation process. However, during WNT activation, WNT signal transduction results in activation of c-Myc, lactate dehydrogenase A (LDH-A), pyruvate dehydrogenase kinase (PDK) and monocarboxylate transporter 1 (MCT-1). The WNT target genes cooperate to divert glycolytically derived pyruvate into lactate which is expelled out the cell by MCT-1. Moreover, c-Myc induces glutamine uptake and glutaminolysis to support mitochondrial integrity and aspartate production. Accumulation of cytosolic lactate involves several pathways such as nucleotide synthesis, lipid synthesis and cell division.
